Fancb (MGI:MGI:2448558)
Organism: Mus musculus
Type: Gene Ontology causal activity model

Annotated activities:
- Fancb acts causally upstream of or within cellular response to xenobiotic stimulus (input mitomycin C) [mutant phenotype: PMID 25520194]
- Fancb acts causally upstream of or within replication-born double-strand break repair via sister chromatid exchange [mutant phenotype: PMID 25520194]
- Fancb has no recorded molecular function [no data found: GO_REF:0000015]
- Fancb acts causally upstream of or within cellular response to camptothecin [genetic interaction: PMID 25520194]
- Fancb acts causally upstream of or within negative regulation of double-strand break repair via homologous recombination [genetic interaction: PMID 25520194]
- Fancb acts causally upstream of or within positive regulation of double-strand break repair via homologous recombination [genetic interaction: PMID 25520194]